AM4113
organism not stated, Comparative Toxicogenomics Database, MeSH C529765

Interactions in context:
- AM4113 inhibits the reaction [Cannabinoid Receptor Agonists results in increased activity of CNR1 protein] (PMID 26888056)
- AM4113 inhibits the reaction [Cannabinoid Receptor Antagonists results in decreased activity of CNR1 protein] (PMID 26888056)
